Organism: Homo sapiens

Regulation collected from pathway and interaction resources:
- FOS (Protein c-Fos) induces transcription of [this gene product] [PAZAR, RegNetwork, TRED, TRRUST, DoRothEA confidence A; PMID 12087103]
- FOXP3 (Forkhead box protein P3) regulates transcription of [this gene product] [HTRIdb; PMID 20554955]
- JUN (Transcription factor Jun) induces transcription of [this gene product] [RegNetwork, TRED, TRRUST, DoRothEA confidence A; PMID 12087103]
- Binding partners, no direction known: ATF2 [HINT, IntAct; PMID 20102225, 33961781, 23661758]; ATF3 [HINT, HPRD, IntAct, SPIKE; PMID 20102225, 12805554, 20211142, 23661758]; BACH2 [HINT, HuRI, IntAct; PMID 33961781, 23661758, 32296183]; CEBPE [HPRD, SPIKE; PMID 12805554]; CREB5 [HINT, HuRI; PMID 33961781]; DDIT3 [HINT, HuRI, IntAct; PMID 20102225, 20211142, 23661758, 32296183]; DDIT3 [HINT, HuRI, IntAct; PMID 20102225, 20211142, 23661758, 32296183]; JUN [BioGRID, HINT, IntAct, Lit-BM-17, Wang; PMID 10878360, 20102225, 33961781, 35271311, 23661758, 25609649]; JUNB [HINT, IntAct; PMID 20102225, 33961781, 35271311, 20211142, 23661758]; JUND [HINT, IntAct; PMID 20102225, 33961781]; PGR [HINT, HPRD, Lit-BM-17, SPIKE; PMID 12101239, 12650714]

Intercellular roles and location: intracellular

Target: BATF3
Identifier: Q9NR55
Protein name: Basic leucine zipper transcriptional factor ATF-like 3